Aspirin and omeprazole
KEGG drug D11616
Also called: Yosprala (TN)

[Properties]
- Component: Aspirin, Omeprazole

[Efficacy]
- Anti-ulcerative

[Metabolism]
- Enzyme: CYP2C19; CYP3A4

[Class]
- Metabolizing enzyme substrate
- DG01639  CYP2C19 substrate
- DG01633  CYP3A/CYP3A4 substrate
- DG02913  CYP3A4 substrate

[Classification]
- Drug groups > Metabolizing enzyme substrate > DG01639  CYP2C19 substrate
- Drug groups > Metabolizing enzyme substrate > DG01633  CYP3A/CYP3A4 substrate > DG02913  CYP3A4 substrate
- Drug metabolizing enzymes and transporters [br08309.html] > Drug metabolizing enzymes

[Comment]
- Prevention of aspirin-associated gastric ulcers
- Omeprazole is metabolized by CYP2C19 with some contribution from CYP3A4.

[Cross-references]
- CAS: 1259513-22-8
- PubChem: 405226483
